MNXR135689: 2-Acyl-sn-glycero-3-phosphoethanolamine (n-C14:1) transporter via facilitated diffusion (periplasm)

Reaction: 2-Acyl-sn-glycero-3-phosphoethanolamine tetradec-7-enoyl (MNXM146497) [side 1] = 2-Acyl-sn-glycero-3-phosphoethanolamine tetradec-7-enoyl (MNXM146497) [side 2]
Mass and charge balanced. Transport between compartments.
Compounds:
- 2-Acyl-sn-glycero-3-phosphoethanolamine tetradec-7-enoyl (MNXM146497; seedM:cpd15338)

The same reaction in each source database:
- ModelSEED rxn07941 (2-Acyl-sn-glycero-3-phosphoethanolamine (n-C14:1) transporter via facilitated diffusion (periplasm); 2-Acyl-sn-glycero-3-phosphoethanolamine (n-C14:1) transporter via facilitated diffusion; 2AGPE141tipp): 2-Acyl-sn-glycero-3-phosphoethanolamine tetradec-7-enoyl [outside] = 2-Acyl-sn-glycero-3-phosphoethanolamine tetradec-7-enoyl [inside]
